Organism: Homo sapiens
Source: miRTarBase
Content: experimentally tested microRNA to target interactions; genes are those of the organism named

Weak evidence from HITS-CLIP, PMID 19536157 (46):
- ARL11 (ARF like GTPase 11)
- BACE2 (beta-secretase 2)
- CMC4 (C-X9-C motif containing 4)
- CMKLR1 (chemerin chemokine-like receptor 1)
- CPAP (centrosome assembly and centriole elongation protein)
- CRISPLD2 (cysteine rich secretory protein LCCL domain containing 2)
- CSNK1A1 (casein kinase 1 alpha 1)
- DKK3 (dickkopf Wnt signaling pathway inhibitor 3)
- DPY19L4 (dpy-19 like 4)
- DTX1 (deltex E3 ubiquitin ligase 1)
- EMCN (endomucin)
- GBP4 (guanylate binding protein 4)
- GDF7 (growth differentiation factor 7)
- GPR146 (G protein-coupled receptor 146)
- KBTBD13 (kelch repeat and BTB domain containing 13)
- KCNK5 (potassium two pore domain channel subfamily K member 5)
- KRTAP4-9 (keratin associated protein 4-9)
- LMTK2 (lemur tail kinase 2)
- MTF2 (metal response element binding transcription factor 2)
- MTPN (myotrophin)
- NECAB3 (N-terminal EF-hand calcium binding protein 3)
- NKPD1 (NTPase KAP family P-loop domain containing 1)
- NSG1 (neuronal vesicle trafficking associated 1)
- OSTM1 (osteoclastogenesis associated transmembrane protein 1)
- PALM2AKAP2 (PALM2 and AKAP2 fusion)
- PKHD1 (PKHD1 ciliary IPT domain containing fibrocystin/polyductin)
- PLEKHO2 (pleckstrin homology domain containing O2)
- PNKD (PNKD metallo-beta-lactamase domain containing)
- PPP1R3E (protein phosphatase 1 regulatory subunit 3E)
- PTPRN2 (protein tyrosine phosphatase receptor type N2)
- RAB21 (RAB21, member RAS oncogene family)
- RHOH (ras homolog family member H)
- RPS9 (ribosomal protein S9)
- SACK1F (scaffolding CK1 anchoring protein F)
- SAMD7 (sterile alpha motif domain containing 7)
- SETD1A (SET domain containing 1A, histone lysine methyltransferase)
- SETD7 (SET domain containing 7, histone lysine methyltransferase)
- SLC5A12 (solute carrier family 5 member 12)
- SMIM14 (small integral membrane protein 14)
- SURF6 (surfeit 6)
- THRB (thyroid hormone receptor beta)
- TMEM174 (transmembrane protein 174)
- TMEM175 (transmembrane protein 175)
- TMEM178B (transmembrane protein 178B)
- ZNF391 (zinc finger protein 391)
- ZNF460 (zinc finger protein 460)

Weak evidence from HITS-CLIP, PMID 23313552 (2):
KDELR1, NSA2

Weak evidence from HITS-CLIP, PMID 23824327 (111):
ATXN1, CYB561A3, RAB13, CENPL, KSR2, STOML1, FCHSD1, GRIN2B, IBA57, FCRL4, CLDN16, NECTIN4, LIMCH1, NUDT5, C8orf33, C1orf115, MTSS1, AKIP1, DGKD, RPAP2, PLCXD3, COL19A1, CCDC174, PKIA, PIP4P2,
DR1, PLAAT3, EVC2, AQP3, LZIC, SSR3, FMN1, CENPN, KLF2, ZCCHC2, PRDM10, FAM53B, ONECUT3, HOXA13, IL2RA, MYOCD, CABP4, GAPVD1, JAGN1, CDH4, KIF1C, CELF1, OXSR1, SLC25A32, TRIM39,
E2F2, NUP214, PFKM, FAM20B, TXLNB, EIF2B2, ANKRD45, FAM217B, BICC1, GABRG2, SHISA9, ENTPD5, NOVA2, PAGR1, DPY19L1, FOXR2, VTA1, ZWINT, ZNF556, CCDC134, TADA2A, FHL2, FOXI2, TEAD1, PIP4K2B,
SPOP, PYCARD, EPN2, LIN52, WDR70, HIBADH, MRPS15, UBXN2A, TNS4, POLR3K, THBS2, CASP1, MIB1, STC1, MYORG, CCL16, CDC42EP4, HMGB1, MYBPC1, SEMA3E, KLF8, ANTXR1, TYW3, TRPC3, NPTX1,
FCF1, SOWAHC, PER2, HNRNPC, ESRRG, PITPNM3, HOXB5, C2CD2L, USF3, CAPN13, PTGDR2

Weak evidence from HITS-CLIP, PMID 24906430 (1):
- GRAMD1B (GRAM domain containing 1B)

Weak evidence from HITS-CLIP, PMID 27418678 (1):
MRPS23

Weak evidence from HITS-CLIP, PMID 28735896 (1):
TNPO3

Weak evidence from PAR-CLIP, PMID 20371350 (1):
PEG10

Weak evidence from PAR-CLIP, PMID 21572407 (5):
- ADIPOR2 (adiponectin receptor 2)
- CDK6 (cyclin dependent kinase 6)
- NKAPD1 (NKAP domain containing 1)
- SRPRB (SRP receptor subunit beta)
- ZSCAN12 (zinc finger and SCAN domain containing 12)

Weak evidence from PAR-CLIP, PMID 22012620 (2):
SOD2, SCML2

Weak evidence from PAR-CLIP, PMID 22100165 (3):
ZNF99 CLIC4 AGPAT5

Weak evidence from PAR-CLIP, PMID 22291592 (3):
- MORC2 (MORC family CW-type zinc finger 2)
- PRELID2 (PRELI domain containing 2)
- PRMT3 (protein arginine methyltransferase 3)

Weak evidence from PAR-CLIP, PMID 23446348 (2):
DSTN, ZBTB18

Weak evidence from PAR-CLIP, PMID 23592263 (4):
- NAA25 (N-alpha-acetyltransferase 25, NatB auxiliary subunit)
- COLGALT1 (collagen beta(1-O)galactosyltransferase 1)
- ZNF275 (zinc finger protein 275)
- ITGB8 (integrin subunit beta 8)

Weak evidence from PAR-CLIP, PMID 24398324 (1):
SLC5A6

Weak evidence from PAR-CLIP, PMID 26701625 (4):
BARX2, SEMA4B, CHCHD10, ALDOA

Weak evidence from PAR-CLIP, PMID 27292025 (2):
ISCU PPP6R1

microRNA: hsa-miR-6515-3p
